Curated chemical-gene interactions, Comparative Toxicogenomics Database
Organism: Cyprinus carpio

The compound results in increased expression of mRNA:
- CYP1B1 (PMID 15746899)

Compound: Methylcholanthrene (MeSH D008748)
